Relations of Homo sapiens SLC25A19 in Comparative Toxicogenomics Database, through Pathway Commons
Pathway Commons computed the links between genes from records about chemicals. Many just mean that two genes share a chemical or a treatment in the cited papers.

SLC25A19 has its expression controlled by ESR2 [PMID 20404318]; HMOX1 [PMID 16595661]; TGFB1 [PMID 30165855].
SLC25A19 is affected by 17beta-estradiol [PMID 20404318, 22574217, 30165855, 31614463]; Arsenic [PMID 25304211]; Silver [PMID 26014281]; all-trans-retinoic acid [PMID 20530235, 23724009, 33167477]; aristolochic acid A [PMID 33212167]; atrazine [PMID 22378314]; benzo[a]pyrene [PMID 20106945, 32234424]; bisphenol A [PMID 25047013, 33221593]; butanal [PMID 26079696]; calcitriol [PMID 21592394]; cobalt dichloride [PMID 19320972]; copper(II) sulfate [PMID 19549813]; cyclosporin A [PMID 20106945]; dexamethasone [PMID 25047013]; dioxygen [PMID 26516004]; genistein [PMID 23019147]; leflunomide [PMID 28988120, 29427785]; methcathinone [PMID 22303338]; nickel atom [PMID 24768652, 25583101]; paracetamol [PMID 25704631, 29067470, 33387578]; perfluorooctanoic acid [PMID 26879310]; potassium chromate [PMID 22714537]; sodium arsenite [PMID 28595984, 34032870]; streptozocin; temozolomide [PMID 31758290].
SLC25A19 is affected by testosterone [PMID 21592394]; valproic acid [PMID 29154799].